S-(N,N-diethylaminoethyl) isobutyl methylphosphothiolate
Bos taurus, Comparative Toxicogenomics Database, MeSH C451779

S-(N,N-diethylaminoethyl) isobutyl methylphosphothiolate results in decreased activity of protein:
- ACHE (PMID 20096273)
